PKA activation signaling ( GPCR signaling (G alpha s, PKA and ERK) )
Source: INOH, through Pathway Commons. Organism: Homo sapiens.
The pairs below are inferred automatically from reactions and complexes. Any citations are for those, not for the pair itself. Where INOH names a whole class, such as kinases, every member is listed, tested or not.

Relations between its molecules:
3',5'-cyclic AMP affects PRKACA [PMID 17369818, 18784251, 18799465]; PRKACB, PRKAR1A, PRKAR1B [PMID 17369818, 18784251]; PRKACG, PRKAR2A, PRKAR2B.
ATP is consumed under control of ADCY1, ADCY10, ADCY2, ADCY3, ADCY4, ADCY6, ADCY7, ADCY8, ADCY9 [PMID 7814360, 12834807, 14734786]; ADCY5 [PMID 7814360, 12834807, 14734786, 15521361].
ATP is used to produce 3',5'-cyclic AMP [PMID 6285339, 7814360, 12724328, 12834807, 14734786, 15521361].
Each of ADCY1, ADCY10, ADCY2, ADCY3, ADCY4, ADCY6, ADCY7, ADCY8, ADCY9 controls production of 3',5'-cyclic AMP [PMID 7814360, 12834807, 14734786].
ADCY5 controls production of 3',5'-cyclic AMP [PMID 7814360, 12834807, 14734786, 15521361].
Found in complexes with one another: ADCY1, GNAS.
Found in complexes with one another: ADCY10, GNAS.
Found in complexes with one another: ADCY2, GNAS.
Found in complexes with one another: ADCY3, GNAS.
Found in complexes with one another: ADCY4, GNAS.
Found in complexes with one another: ADCY5, GNAS.
Found in complexes with one another: ADCY6, GNAS.
Found in complexes with one another: ADCY7, GNAS.
Found in complexes with one another: ADCY8, GNAS.
Found in complexes with one another: ADCY9, GNAS.
Found in complexes with one another: PRKACA, PRKAR1A [PMID 15023366].
Found in complexes with one another: PRKACA, PRKAR1B [PMID 15023366].
Found in complexes with one another: PRKACA, PRKAR2A [PMID 11799244, 15023366].
Found in complexes with one another: PRKACA, PRKAR2B [PMID 15023366].
Found in complexes with one another: PRKACB, PRKAR1A [PMID 15023366].
Found in complexes with one another: PRKACB, PRKAR1B [PMID 15023366].
Found in complexes with one another: PRKACB, PRKAR2A [PMID 15023366].
Found in complexes with one another: PRKACB, PRKAR2B [PMID 15023366].
Found in complexes with one another: PRKACG, PRKAR1A [PMID 15023366].
Found in complexes with one another: PRKACG, PRKAR1B [PMID 15023366].
Found in complexes with one another: PRKACG, PRKAR2A [PMID 15023366].
Found in complexes with one another: PRKACG, PRKAR2B [PMID 15023366].

Genes (18): ADCY1, ADCY10, ADCY2, ADCY3, ADCY4, ADCY5, ADCY6, ADCY7, ADCY8, ADCY9, GNAS, PRKACA, PRKACB, PRKACG, PRKAR1A, PRKAR1B, PRKAR2A, PRKAR2B
Small molecules (2): 3',5'-cyclic AMP; ATP